# Sulfinate
KEGG compound C01615
Also called: Sulfinic acid

[Properties]
- Formula: HSO2R

[Cross-references]
- PubChem: 4767
- ChEBI: 9341
